EC 3.4.22.29: picornain 2A (BRENDA) (part 3 of 4)
Source tissue in Coxsackievirus B3: the virus is propagated in HeLa cells [Deng 2017]; the virus is propagated in HeLa R19 cells [Visser 2019]; the virus is passaged in Vero cells. Plaque size measurement [Dial 2019]
Variants in Coxsackievirus B3: D136N (the mutant shows wild type cleavage efficiency toward eukaryotic initiation factor 4G) [Wu 2015]; D39E (the mutant shows wild type cleavage efficiency toward eukaryotic initiation factor 4G) [Wu 2015]; G122E (the mutant exhibits very low cleavage efficiency toward eukaryotic initiation factor 4G) [Wu 2015]; L40F (the mutant shows wild type cleavage efficiency toward eukaryotic initiation factor 4G) [Wu 2015]; S67F (the mutant shows reduced cleavage efficiency toward eukaryotic initiation factor 4G) [Wu 2015]; V120M (the mutant shows wild type cleavage efficiency toward eukaryotic initiation factor 4G) [Wu 2015]; Y89L (the mutant shows wild type cleavage efficiency toward eukaryotic initiation factor 4G) [Wu 2015]; Y90L (the mutant shows reduced cleavage efficiency toward eukaryotic initiation factor 4G) [Wu 2015]; overexpression of these DAP5 truncates (45 kDa N-terminal (DAP5-N) and 52 kDa C-terminal (DAP5-C) fragments) demonstrates that DAP5-N retains the capability of initiating IRES-driven translation of apoptosis-associated p53, but not the prosurvival Bcl-2 (B-cell lymphoma 2) when compared with the full-length DAP5 [Hanson 2016]; generation of inactive mutant 2A29K through site-directed mutagenesis [Dial 2019]
pH optimum in Coxsackievirus B3: 7.4 (assay at) [Qiu 2017]; 7.4 (in vivo assay at) [Dial 2019]
Temperature optimum in Coxsackievirus B3: 37 °C (assay at) [Qiu 2017]; 37 °C (in vivo assay at) [Dial 2019]
Cloning in Coxsackievirus B3: expressed in HeLa cells [Chau 2007]; expressed in Escherichia coli BL21(DE3)pLysS [Maghsoudi 2010]
Purification in Coxsackievirus B3: ion-exchange chromatography (Q-Sepharose) [Maghsoudi 2010]
Names used in Coxsackievirus B3: 2A protease [Chau 2007, Maghsoudi 2010, Wong 2012, Wu 2015, Hanson 2016, Visser 2019, Dial 2019]; 2Apro [Chau 2007, Maghsoudi 2010, Wu 2015, Visser 2019, Qiu 2017]; coxsackievirus B3 2A protease [Hanson 2016]; CVB3 2A [Hanson 2016]; CV-B3 proteinase 2A [Deng 2017]; proteinase 2A [Deng 2017]; enterovirus 2A protease [Visser 2019]; protease 2A [Qiu 2017]

Protein in Enterovirus A71: Q66479 [Mu 2013]; Q66478 [Wu 2015]; EV-A71 [Duan 2017, Visser 2019]; Q66478 (EV71) [Yang 2018]
Natural substrates and products in Enterovirus A71: eukaryotic initiation factor 4G + H2O -> ? [Wu 2015]; cellular eukaryotic translation initiation factor 4G + H2O -> ? [Duan 2017]; EV-A71 viral polyprotein + H2O -> ? [Duan 2017]; eukaryotic translation initiation factor 4G + H2O -> ? (eIF4G) [Visser 2019, Yang 2018]; MAVS + H2O -> ? (a cellular protein) [Visser 2019]; MDA5 + H2O -> ? (a cellular protein) [Visser 2019]
Substrates and products in Enterovirus A71: cellular eukaryotic translation initiation factor 4G + H2O -> ? (eIF4GI, trans-cleavage) [Duan 2017]; EV-A71 viral polyprotein + H2O -> ? (cis-cleavage) [Duan 2017]; no activity with mutant substrates PABPM490P/Q540N and eIF4GIG689E [Yang 2018]; polyadenylate-binding protein 1 + H2O -> ? (PABP) [Yang 2018]
Function in Enterovirus A71: physiological function (2A protease is the key viral component that triggers stress granule formation) [Wu 2015]; malfunction (viral 2Apro proteolytic activity is key process by disrupting the ERK signaling cascade. Disruption of the ERK signaling cascade interrupts viral 2Aprocatalysed processing of eIF4GI, overview. Inhibition of the ERK signaling cascade decreases 2Apro-mediated vIRES-dependent translation in other enteroviruses) [Duan 2017]; metabolism (regulation of enterovirus 2A protease-associated viral IRES activities by the cell's ERK signaling cascade. The positive regulation of virus replication by the ERK cascade is mediated through effects on both the cis-cleavage of the viral polyprotein by 2Apro and its trans-cleavage of cellular eIF4GI. The ERK cascade positively regulates EV-A71-mediated cleavage of eIF4GI that establishes the cellular conditions which favour vIRES-dependent translation. This ERK-2Apro linked network coordinating vIRES efficiency is also found in other important human enteroviruses) [Duan 2017]; physiological function (the enzymatic activity of virally encoded 2Apro is essential to the stimulation of vIRES mediated translation. Key role of ERK cascade in maintaining 2Apro proteolytic activity required to maximize EV IRES activity at different stages of viral lifecycle) [Duan 2017]; physiological function (enterovirus 2Apro plays a key role in inhibiting innate antiviral cellular responses. The direct cleavage of eIF4G by 2Apro contributes to the suppression of stress granule (SG) formation. Cleavage of eIF4G impairs the recruitment of 40S ribosomes to mRNAs, thereby altering the composition of mRNPs, which, in turn, may affect their recruitment to SGs. The observation that 2Apro triggers SG formation by cleavage of eIF4G. During enterovirus infection, several signaling molecules in the RLR pathway have been suggested to be cleaved by 2Apro and 3Cpro (EC 3.4.22.28). Enterovirus 2Apro, but not 3Cpro, suppresses the induction of IFN-alpha/beta gene transcription in HeLa cells. 2Apro is a major enteroviral security protein) [Visser 2019]; malfunction (infection of 2A protease activity-inactivated recombinant EV71 (EV71-2AC110S) failed to induce atypical stress granule (aSG) formation and only induced typical stress granule (tSG) formation, which is PKR and eIF2alpha phosphorylation-dependent. When the protease activity of 2A in EV71 is blocked (EV71-2AC110S), the tSGs but not aSGs appear in infected cells) [Yang 2018]
Function in Enterovirus A71: the 2A proteases of other picornaviruses such as poliovirus and coxsackievirus also induce aSG formation and blocked tSG formation [Yang 2018]; physiological function (the 2A protease of enterovrius 71 (EV71) induces atypical stress granule (aSG), but not typical stress granule (tSG) formation, via cleavage of eIF4GI. Furthermore, 2A is required and sufficient to inhibit tSGs formation induced by EV71 infection, sodium arsenite, or heat shock. EV71-induced aSGs are beneficial to viral translation through sequestering only cellular mRNAs, but not viral mRNAs. Thus, EV71 infection induces tSG formation via the PKR-eIF2alpha pathway, and on the other hand, 2A, but not 3C protease (EC 3.4.22.28), blocks tSG formation) [Yang 2018]
Source tissue in Enterovirus A71: the virus is propagated in HeLa R19 cells [Visser 2019]; the virus is propagated in HeLa cells [Yang 2018]
Variants in Enterovirus A71: C110A (inactive) [Mu 2013]; D144A (the mutant shows increased activity compared to the wild type enzyme) [Mu 2013]; D144A/E145A (inactive) [Mu 2013]; DELTA140-143 (inactive) [Mu 2013]; E145A (the mutant shows strongly reduced activity compared to the wild type enzyme) [Mu 2013]; R55A (the mutant shows reduced activity compared to the wild type enzyme) [Mu 2013]; D136N (the mutant shows wild type cleavage efficiency toward eukaryotic initiation factor 4G) [Wu 2015]; D39E (the mutant shows wild type cleavage efficiency toward eukaryotic initiation factor 4G) [Wu 2015]; G122E (the mutant exhibits very low cleavage efficiency toward eukaryotic initiation factor 4G) [Wu 2015]; L40F (the mutant shows wild type cleavage efficiency toward eukaryotic initiation factor 4G) [Wu 2015]; S67F (the mutant shows reduced cleavage efficiency toward eukaryotic initiation factor 4G) [Wu 2015]; V120M (the mutant shows wild type cleavage efficiency toward eukaryotic initiation factor 4G) [Wu 2015]; Y89L (the mutant shows wild type cleavage efficiency toward eukaryotic initiation factor 4G) [Wu 2015]; Y90L (the mutant shows reduced cleavage efficiency toward eukaryotic initiation factor 4G) [Wu 2015]; H21N/D39E/C110A (site-directed mutagenesis, a EV-A71 2Apro deleted replicon plasmid is constructed by deletion mutagenesis of the wild-type EV-A71 replicon by mutation at three positions (mutations of H21N, D39E, and C110A) of the 2Apro coding sequence) [Duan 2017]; C110S (construction of catalytically inactive enzyme mutant EV71-2AC110S) [Yang 2018]
Subunits in Enterovirus A71: x * 20000, SDS-PAGE [Mu 2013]
Molecular weight in Enterovirus A71: 20000 Da (x * 20000, SDS-PAGE) [Mu 2013]
Crystal structure in Enterovirus A71: mutant enzyme C110A, hanging drop vapor diffusion method, using 100 mM Tris-HCl (pH 8.1), 200 mM MgCl2 and 1% (w/v) polyethylene glycol 4000, at 22°C [Mu 2013]
Cloning in Enterovirus A71: expressed in Escherichia coli Rosetta cells [Mu 2013]; in vitro transcription of transcript RNAs from the mono-cistronic reporter plasmid, the bi-cistronic reporter plasmid, the wild type EV-A71 replicon, the EV-A71 AITTL deleted replicon, the EV-A71 2Apro mutated replicon, and the EV-A71 2Apro deleted replicon [Duan 2017]; recombinant expression of wild-type enzyme and mutant 2AC110S in HeLa cells [Yang 2018]
Purification in Enterovirus A71: Ni-NTA resin column chromatography, Hitrap Q column chromatography, and Superdex 75 gel filtration [Mu 2013]
Names used in Enterovirus A71: 2A protease [Mu 2013, Wu 2015, Duan 2017, Visser 2019, Yang 2018]; 2Apro [Mu 2013, Wu 2015, Duan 2017, Visser 2019]; EV-A71 2Apro [Duan 2017]; enterovirus 2A protease [Visser 2019]; EV71-2A [Yang 2018]

Protein in picornaviridae: studied in [Kräusslich 1988, Bazan 1988, Skern 1994, Deszcz 2004, Funston 2008, Morrison 2009, Belsham 2008]
Natural substrates and products in picornaviridae: eukaryotic translation initiation factor 4F p220 subunit + H2O -> ? (turns off host-cell protein synthesis) [Kräusslich 1988]; picornavirus polyprotein + H2O -> ? (intramolecular reaction, processing begins before synthesis of the polyprotein is complete, cleavage separates capsid protein precursor and noncapsid protein precursor) [Skern 1994]; picornaviral 2A sequences are used to express transgenes in oncolytic adenoviruses [Funston 2008]; ribosome skipping is a mechanism that allows translation of multiple proteins from a single mRNA, it is based on the use of a picornaviral 2A sequence that causes the ribosome to continue translation after skipping the formation of one peptide bond [Funston 2008]; 2Apro processes the viral polyprotein, and it cleaves a variety of host proteins, including the translation proteins eIF4GI, eIF4GII and poly(A)-binding protein [Morrison 2009]; important cellular substrate for 2Apro is eIF4G, cleavage of this translation protein leads to inhibition of host protein synthesis during picornavirus infection [Morrison 2009]; inhibitory role for 2Apro in the most downstream event in interferon signaling, the antiviral activities of interferon-stimulated genes [Morrison 2009]; proteinase 2Apro is essential for enterovirus replication in type I interferon-treated cells [Morrison 2009]; eIF4G + H2O -> fragments of eIF4G [Belsham 2008]
Substrates and products in picornaviridae: cleavage specificity [Kräusslich 1988, Skern 1994]; the primary cleavage in cardio- and aphthovirus occurs between 2A and 2B (cleavage site: Gly-Pro in-Asn-Pro-Gly-Pro-) [Kräusslich 1988, Skern 1994]; enzyme is active both as structural element of a precursor and as mature protein [Kräusslich 1988]; picornavirus polyprotein + H2O -> hydrolyzed picornavirus polyprotein (immediately after protease 2A has been synthesized the Tyr-Gly pair between P1 and P2 of the nascent rhinovirus or enterovirus chain is cleaved intramolecularly) [Kräusslich 1988, Skern 1994]; picornavirus polyprotein + H2O -> hydrolyzed picornavirus polyprotein (cleaves intermolecularly at a second site in the 3D protein between 3C' and 3D') [Kräusslich 1988, Skern 1994]; picornavirus polyprotein + H2O -> hydrolyzed picornavirus polyprotein (cleaves Tyr-Gly pairs in both Thr-Tyr-Gly sequences of poliovirus polyprotein, cleaves Thr-Gly in Thr-Thr-Gly (serotype B1) or Asn-Thr-Gly (serotype B3) of coxsackievirus polyprotein, cleaves Ala-Gly in Thr-Ala-Gly (HRV 2), Tyr-Gly in Ser-Tyr-Gly (HRV 14) and Val-Gly in Asn-Val-Gly (HRV 89) in rhinovirus polyproteins) [Kräusslich 1988]; picornavirus polyprotein + H2O -> hydrolyzed picornavirus polyprotein (cleavage between C-terminus of VP1 and N-terminus of picornain 2A) [Skern 1994]
Inhibitors (-) in picornaviridae: chymostatin [Skern 1994]; Elastinal [Skern 1994]; Hg2+ [Skern 1994]; iodoacetamide [Skern 1994]; no inhibition by trans-epoxysuccinyl-L-leucylamido(4-guanidino)-butane (i.e. E-64) [Skern 1994]; NEM [Skern 1994]; benzyloxycarbonyl-Ile-Glu-Thr-Asp(OMe)-fluoromethylketone (50% inhibition at 0.0077 mM, delay of self-cleavage) [Deszcz 2004]; benzyloxycarbonyl-Val-Ala-Asp(OMe)-fluoromethylketone (50% inhibition at 0.0056 mM, delay of self-cleavage) [Deszcz 2004]; no inhibition by unmethylated benzyloxycarbonyl-Val-Ala-Asp-fluoromethylketone or benzyloxycarbonyl-Ile-Glu-Thr-Asp-fluoromethylketone [Deszcz 2004]
Specific activity in picornaviridae: in the presence of the 2A protease, the Rluc expression from the mutant encephalomyocarditis virus internal ribosome entry site elements is strongly reduced suggesting that the residual translation (seen in the absence of 2A) is occurring principally by a cap-dependent mechanism [Belsham 2008]; monocistronic RNAs containing the avian encephalomyelitis virus IRES elements with mutations in the stem 1 or stem 2 of the pseudoknot are also very efficiently translated when assayed alone, but this expression is essentially eliminated in the presence of 2A protease [Belsham 2008]; when a dicistronic vector containing the Fluc coding sequence upstream of the wild type encephalomyocarditis virus internal ribosome entry site elements is assayed, it is shown that the encephalomyocarditis virus IRES-directed Rluc expression is unaffected by the coexpression of the 2A protease, but the expression of the upstream open reading frame is strongly inhibited [Belsham 2008]
Source tissue in picornaviridae: synthesized in cells following infection by picornaviruses [Skern 1994]; infected cell (HeLa cells are infected) [Morrison 2009]
Variants in picornaviridae: V54A (a BseRI fragment 4742-6148 is transferred from Se1-3C-02 DNA to pT7M, leads to defects in trans but not cis cleavage) [Morrison 2009]; Y88L (the BstEII fragment of picornavirus DNA from nucleotide 3240-3930 is replaced with a PCR product containing the appropriate mutation, the growth of picornavirus mutant is similar to that of wild-type virus in untreated cells but is completely inhibited in IFN-alpha-treated cells) [Morrison 2009]; Y88S (the BstEII fragment of picornavirus DNA from nucleotide 3240-3930 is replaced with a PCR product containing the appropriate mutation, the growth of picornavirus mutant is similar to that of wild-type virus in untreated cells but is completely inhibited in IFN-alpha-treated cells) [Morrison 2009]
pH optimum in picornaviridae: 7-8 [Skern 1994]
Cloning in picornaviridae: expressed in HeLa cells [Skern 1994]; to test whether picornaviral 2A sequences can be used to express foreign genes in adenoviruses, 2A skipping site are inserted after the protein IX gene in an oncolytic virus that targets colon cancer cells [Funston 2008]; wild-type and mutant picornaviruses are isolated from HeLa cells transfected with in vitro-synthesized RNA using DEAE-dextran, RNA transcripts are produced from a picornavirus type 1 Mahoney P1M infectious clone, pT7M, or a picornavirus type 2 Lansing (P2L) infectious clone, pT7L [Morrison 2009]; various reporter plasmids are transfected into recombinant vaccinia virus-infected BHK cells alone or with the plasmid pGEM3Z/J1, which expresses the swine vesicular disease virus 2A protease, the plasmids are transfected using FuGene6 into cells previously infected with the vaccinia virus vTF7-3, which expresses the T7 RNA polymerase [Belsham 2008]
Application in picornaviridae: molecular biology (picornaviral 2A sequences can be used to express transgenes in oncolytic adenoviruses) [Funston 2008]
Names used in picornaviridae: picornaviral 2A protein [Funston 2008]; 2Apro [Morrison 2009]; proteinase 2A [Morrison 2009]; 2A protease [Belsham 2008]

Protein in enterovirus: bovine enterovirus [Kräusslich 1988, Bazan 1988, Skern 1994]; bovine enterovirus; bovine enterovirus type 70 [Yu 1992]; studied in [Xiong 2007, Krenn 2009]
Natural substrates and products in enterovirus: eukaryotic translation initiation factor 4F p220 subunit + H2O -> ? (turns off host-cell protein synthesis) [Kräusslich 1988]; poliovirus polypeptide + H2O -> ? (involved in primary processing of poliovirus) [Yu 1992]; cellular eukaryotic translation initiation factor eIF4GI + H2O -> peptides [Krenn 2009]; cellular eukaryotic translation initiation factor eIF4GII + H2O -> peptides [Krenn 2009]
Substrates and products in enterovirus: cleavage specificity [Kräusslich 1988, Skern 1994]; the primary cleavage in cardio- and aphthovirus occurs between 2A and 2B (cleavage site: Gly-Pro in-Asn-Pro-Gly-Pro-) [Kräusslich 1988, Skern 1994]; enzyme is active both as structural element of a precursor and as mature protein [Kräusslich 1988]; picornavirus polyprotein + H2O -> hydrolyzed picornavirus polyprotein (immediately after protease 2A has been synthesized the Tyr-Gly pair between P1 and P2 of the nascent rhinovirus or enterovirus chain is cleaved intramolecularly) [Kräusslich 1988, Skern 1994]; picornavirus polyprotein + H2O -> hydrolyzed picornavirus polyprotein (cleaves intermolecularly at a second site in the 3D protein between 3C' and 3D') [Kräusslich 1988, Skern 1994]; picornavirus polyprotein + H2O -> hydrolyzed picornavirus polyprotein (cleaves Tyr-Gly pairs in both Thr-Tyr-Gly sequences of poliovirus polyprotein, cleaves Thr-Gly in Thr-Thr-Gly (serotype B1) or Asn-Thr-Gly (serotype B3) of coxsackievirus polyprotein, cleaves Ala-Gly in Thr-Ala-Gly (HRV 2), Tyr-Gly in Ser-Tyr-Gly (HRV 14) and Val-Gly in Asn-Val-Gly (HRV 89) in rhinovirus polyproteins) [Kräusslich 1988]; picornavirus polyprotein + H2O -> hydrolyzed picornavirus polyprotein (cleavage between C-terminus of VP1 and N-terminus of picornain 2A) [Skern 1994]; picornavirus polyprotein + H2O -> hydrolyzed picornavirus polyprotein [Yu 1992]; acetyl-LSTT-7-amido-4-trifluoromethylcoumarin + H2O -> acetyl-LSTT + 7-amino-4-trifluoromethylcoumarin [Xiong 2007]
Activators (+) in enterovirus: tamoxifen (treatment of transgenic mice with tamoxifen induces enzyme expression) [Xiong 2007]
Inhibitors (-) in enterovirus: chymostatin [Skern 1994]; Elastinal [Skern 1994]; Hg2+ [Skern 1994]; iodoacetamide [Skern 1994]; no inhibition by trans-epoxysuccinyl-L-leucylamido(4-guanidino)-butane (i.e. E-64) [Skern 1994]; NEM [Skern 1994]; hinokitiol (the cleavage of the cellular eukaryotic translation initiation factor eIF4GI by 2A protease is abolished in the presence of hinokitiol, no significant amounts of eIF4GI cleavage products are found within 24 h of infection) [Krenn 2009]; pyrithione (the cleavage of the cellular eukaryotic translation initiation factor eIF4GI by 2A protease is abolished in the presence of pyrithione, no significant amounts of eIF4GI cleavage products are found within 24 h of infection) [Krenn 2009]
Specific activity in enterovirus: around 50% cleavage of cellular eukaryotic translation initiation factor eIF4GI is obtained at 4 h postinfection [Krenn 2009]; at 6 h and 8 h postinfection, cellular eukaryotic translation initiation factor eIF4GI is nearly completely processed into its typical cleavage products [Krenn 2009]
Source tissue in enterovirus: synthesized in cells following infection by picornaviruses [Skern 1994]
pH optimum in enterovirus: 7-8 [Skern 1994]
Cloning in enterovirus: expressed in HeLa cells [Skern 1994, Krenn 2009]; expressed in Mus musculus cardiac myocytes [Xiong 2007]
Names used in enterovirus: 2A protease [Xiong 2007, Krenn 2009]

Protein in rhinovirus C15: A0A2P1DXU1 [Ling 2018]
Natural substrates and products in rhinovirus C15: human eukaryotic translation initiation factor 4 G I + H2O -> ? (human eIF4GI) [Ling 2018]; human eukaryotic translation initiation factor 4 G II + H2O -> ? (human eIF4GII) [Ling 2018]
Metals and ions in rhinovirus C15: Zn2+ (the enzyme structure contains a conserved Zn2+-binding site) [Ling 2018]
Function in rhinovirus C15: the enzyme structure contains a conserved His-Asp-Cys catalytic triad and a Zn2+-binding site. Comparison with other 2Apro structures from enteroviruses reveals that the substrate-binding cleft of 2Apro from HRV-C15 exhibits a more open conformation, which presumably favours substrate binding, structure comparisons, overview [Ling 2018]; physiological function (the 2A protease (2Apro) of human rhinoviruses (HRVs) plays important roles in the propagation of the virus and the modulation of host signal pathways to facilitate viral replication. The 2A protease (2Apro) specifically cleaves homologues of the human eukaryotic initiation factors eIF4GI and eIF4GII, which are required for cap-dependent mRNA translation by the ribosome. EIF4G is part of the initiation-factor complex eIF4F, which comprises the unwinding protease eIF4A and the cap-binding protein eIF4E. The complex recruits capped cellular mRNA to the ribosome for translation. Cleavage of eIF4G by HRV 2Apro impairs this process and shuts down cap-dependent translation of mRNA. Since the initiation of protein synthesis by picornaviruses is not cap-dependent, but requires the internal ribosome-entry site (IRES) present in the 5'-UTR of the picornavirus mRNA, shutting down the host cap-dependent translation machinery does not affect the synthesis of picornavirus proteins) [Ling 2018]
Subunits in rhinovirus C15: HRV-C15 2Apro consists of two domains: an N-terminal domain comprising of a four-stranded sheet (bI2, cI, eI2 and fI) and a C-terminal domain made up of a six-stranded beta-barrel (aII, bII1, cII2, dII, eII and fII). The N-terminal domain is linked to the C-terminal domain by a long inter-domain loop (residues 40-56). Within the N-terminal domain, a helical turn (Ala17-Leu19) connects cI to eI2. In the C-terminal domain, an antiparallel beta-hairpin, formed by the bII2 and cII1 strands, is located next to the six-stranded beta-barrel. Furthermore, this beta-hairpin also makes close contacts with residues from the N-terminal domain. Three highly conserved residues, His18, Asp34 and Cys105, found in 2Apro from all enteroviruses, form the active site of HRV-C15 2Apro [Ling 2018]
Crystal structure in rhinovirus C15: purified recombinant enzyme, hanging-drop vapour diffusion method, mixing of 200 nl of 10 mg/ml protein in 20 mM HEPES, pH 7.0, 50 mM NaCl, and 10% glycerol, with 200 nl of reservoir solution containing 0.2 M potassium chloride, 0.1 M magnesium acetate tetrahydrate, 0.05 M sodium cacodylate, and 10% PEG 8000, equilibration against 0.1 ml of reservoir solution, 16°C, X-ray diffraction structure determination and analysis at 2.6 A resolution, molecular replacement using the structure of 2Apro from coxsackievirus A16 (CVA16) as the search model [Ling 2018]
Cloning in rhinovirus C15: sequence comparisons, recombinant expression of GST-tagged enzyme in Escherichia coli strain BL21(DE3) [Ling 2018]
Purification in rhinovirus C15: recombinant GST-tagged enzyme from Escherichia coli strain BL21(DE3) by glutathione affinity chromatography, anion exchange chromatography, and gel filtration [Ling 2018]
Names used in rhinovirus C15: 2A protease [Ling 2018]; 2Apro [Ling 2018]; HRVC15 2Apro [Ling 2018]

Protein in Hepatovirus A: studied in [Kräusslich 1988, Di Napoli 2004]
Natural substrates and products in Hepatovirus A: eukaryotic translation initiation factor 4F p220 subunit + H2O -> ? (turns off host-cell protein synthesis) [Kräusslich 1988]
Substrates and products in Hepatovirus A: cleavage specificity [Kräusslich 1988]; enzyme is active both as structural element of a precursor and as mature protein [Kräusslich 1988]; picornavirus polyprotein + H2O -> hydrolyzed picornavirus polyprotein (immediately after protease 2A has been synthesized the Tyr-Gly pair between P1 and P2 of the nascent rhinovirus or enterovirus chain is cleaved intramolecularly) [Kräusslich 1988]; picornavirus polyprotein + H2O -> hydrolyzed picornavirus polyprotein (cleaves intermolecularly at a second site in the 3D protein between 3C' and 3D') [Kräusslich 1988]; picornavirus polyprotein + H2O -> hydrolyzed picornavirus polyprotein (cleaves Tyr-Gly pairs in both Thr-Tyr-Gly sequences of poliovirus polyprotein, cleaves Thr-Gly in Thr-Thr-Gly (serotype B1) or Asn-Thr-Gly (serotype B3) of coxsackievirus polyprotein, cleaves Ala-Gly in Thr-Ala-Gly (HRV 2), Tyr-Gly in Ser-Tyr-Gly (HRV 14) and Val-Gly in Asn-Val-Gly (HRV 89) in rhinovirus polyproteins) [Kräusslich 1988]
Variants in Hepatovirus A: recombinant protein with His-tag, no enzymic activity upon eukaryotic initiation factor 4G I [Di Napoli 2004]
Subunits in Hepatovirus A: x * 21000, SDS-PAGE [Di Napoli 2004]
Molecular weight in Hepatovirus A: 21000 Da (x * 21000, SDS-PAGE) [Di Napoli 2004]
Purification in Hepatovirus A: recombinant protein with His-tag, in addition to main protein, detection of degradation product of 14 kDa due to cleavage at G856-V857 [Di Napoli 2004]

Protein in Coxsackievirus A16: Q9QF31 [Sun 2013]
Natural substrates and products in Coxsackievirus A16: eukaryotic translation initiation factor 4G I + H2O -> ? [Sun 2013]; eukaryotic translation initiation factor 4G II + H2O -> ? [Sun 2013]; thrombin + H2O -> ? [Sun 2013]
Metals and ions in Coxsackievirus A16: Zn2+ (contains zinc) [Sun 2013]
Inhibitors (-) in Coxsackievirus A16: EDTA (the enzyme is slightly inhibited by 10 mM EDTA) [Sun 2013]
Subunits in Coxsackievirus A16: hexamer (x-ray crystallography) [Sun 2013]
Cloning in Coxsackievirus A16: expressed in Escherichia coli [Sun 2013]
Purification in Coxsackievirus A16: HiTrap Q column chromatography [Sun 2013]
Names used in Coxsackievirus A16: 2A protease [Sun 2013]; 2Apro [Sun 2013]

References:
[Kräusslich 1988] Kräusslich, H.G.; Wimmer, E. Viral proteinases (1988), Annu. Rev. Biochem., 57, 701-754.
[Bazan 1988] Bazan, J.F.; Fletterick, R.J. Viral cysteine proteases are homologous to the trypsin-like family of serine proteases: structural and functional implications (1988), Proc. Natl. Acad. Sci. USA, 85, 7872-7876.
[Skern 1994] Skern, T.; Liebig, H.D. Picornains 2A and 3C (1994), Methods Enzymol., 244, 583-595.
[Yu 1992] Yu, S.F.; Lloyd, R. Characterization of the roles of conserved cysteine and histidine residues in poliovirus 2A protease (1992), Virology, 186, 725-735.
[Deszcz 2004] Deszcz, L.; Seipelt, J.; Vassilieva, E.; Roetzer, A.; Kuechler, E. Antiviral activity of caspase inhibitors: effect on picornaviral 2A proteinase (2004), FEBS Lett., 560, 51-55.
[Di Napoli 2004] Di Napoli, A.; Maltese, E.; Bucci, M.; Pagnotti, P.; Seipelt, J.; Duquerroy, S.; Perez Bercoff, R. Molecular cloning, expression and purification of protein 2A of hepatitis A virus (2004), New Microbiol., 27, 105-112.
[Chau 2007] Chau, D.H.; Yuan, J.; Zhang, H.; Cheung, P.; Lim, T.; Liu, Z.; Sall, A.; Yang, D. Coxsackievirus B3 proteases 2A and 3C induce apoptotic cell death through mitochondrial injury and cleavage of eIF4GI but not DAP5/p97/NAT1 (2007), Apoptosis, 12, 513-524.
[Xiong 2007] Xiong, D.; Yajima, T.; Lim, B.K.; Stenbit, A.; Dublin, A.; Dalton, N.D.; Summers-Torres, D.; Molkentin, J.D.; Duplain, H.; Wessely, R.; Chen, J.; Knowlton, K.U. Inducible cardiac-restricted expression of enteroviral protease 2A is sufficient to induce dilated cardiomyopathy (2007), Circulation, 115, 94-102.
[Funston 2008] Funston, G.M.; Kallioinen, S.E.; de Felipe, P.; Ryan, M.D.; Iggo, R.D. Expression of heterologous genes in oncolytic adenoviruses using picornaviral 2A sequences that trigger ribosome skipping (2008), J. Gen. Virol., 89, 389-396.
[Morrison 2009] Morrison, J.M.; Racaniello, V.R. Proteinase 2Apro is essential for enterovirus replication in type I interferon-treated cells (2009), J. Virol., 83, 4412-4422.
[Krenn 2009] Krenn, B.M.; Gaudernak, E.; Holzer, B.; Lanke, K.; Van Kuppeveld, F.J.; Seipelt, J. Antiviral activity of the zinc ionophores pyrithione and hinokitiol against picornavirus infections (2009), J. Virol., 83, 58-64.
[Belsham 2008] Belsham, G.J.; Nielsen, I.; Normann, P.; Royall, E.; Roberts, L.O. Monocistronic mRNAs containing defective hepatitis C virus-like picornavirus internal ribosome entry site elements in their 5 untranslated regions are efficiently translated in cells by a cap-dependent mechanism (2008), RNA, 14, 1671-1680.
[Maghsoudi 2010] Maghsoudi, N.; Tafreshi, N.K.h.; Khodagholi, F.; Zakeri, Z.; Esfandiarei, M.; Hadi-Alijanvand, H.; Sabbaghian, M.; Maghsoudi, A.H.; Sajadi, M.; Zohri, M.; Moosavi, M.; Zeinoddini, M. Targeting enteroviral 2A protease by a 16-mer synthetic peptide: inhibition of 2Apro-induced apoptosis in a stable Tet-on HeLa cell line (2010), Virology, 399, 39-45.
[Wong 2012] Wong, J.; Zhang, J.; Yanagawa, B.; Luo, Z.; Yang, X.; Chang, J.; McManus, B.; Luo, H. Cleavage of serum response factor mediated by enteroviral protease 2A contributes to impaired cardiac function (2012), Cell Res., 22, 360-371.
[Mu 2013] Mu, Z.; Wang, B.; Zhang, X.; Gao, X.; Qin, B.; Zhao, Z.; Cui, S. Crystal structure of 2A proteinase from hand, foot and mouth disease virus (2013), J. Mol. Biol., 425, 4530-4543.
[Sun 2013] Sun, Y.; Wang, X.; Yuan, S.; Dang, M.; Li, X.; Zhang, X.C.; Rao, Z. An open conformation determined by a structural switch for 2A protease from coxsackievirus A16 (2013), Protein Cell, 4, 782-792.
[Wu 2015] Wu, S.; Wang, Y.; Lin, L.; Si, X.; Wang, T.; Zhong, X.; Tong, L.; Luan, Y.; Chen, Y.; Li, X.; Zhang, F.; Zhao, W.; Zhong, Z. Protease 2A induces stress granule formation during coxsackievirus B3 and enterovirus 71 infections (2015), Virol. J., 11, 192.
[Ling 2018] Ling, H.; Yang, P.; Hou, H.; Sun, Y. Structural view of the 2A protease from human rhinovirus C15 (2018), Acta Crystallogr. Sect. F, 74, 255-261 .
[Duan 2017] Duan, H.; Zhu, M.; Xiong, Q.; Wang, Y.; Xu, C.; Sun, J.; Wang, C.; Zhang, H.; Xu, P.; Peng, Y. Regulation of enterovirus 2A protease-associated viral IRES activities by the cell's ERK signaling cascade implicating ERK as an efficiently antiviral target (2017), Antiviral Res., 143, 13-21 .
[Hanson 2016] Hanson, P.J.; Ye, X.; Qiu, Y.; Zhang, H.M.; Hemida, M.G.; Wang, F.; Lim, T.; Gu, A.; Cho, B.; Kim, H.; Fung, G.; Granville, D.J.; Yang, D. Cleavage of DAP5 by coxsackievirus B3 2A protease facilitates viral replication and enhances apoptosis by altering translation of IRES-containing genes (2016), Cell Death Differ., 23, 828-840 .
[Deng 2017] Deng, H.; Fung, G.; Qiu, Y.; Wang, C.; Zhang, J.; Jin, Z.G.; Luo, H. Cleavage of Grb2-associated binding protein 2 by viral proteinase 2A during coxsackievirus infection (2017), Front. Cell. Infect. Microbiol., 7, 85 .
[Visser 2019] Visser, L.J.; Langereis, M.A.; Rabouw, H.H.; Wahedi, M.; Muntjewerff, E.M.; de Groot, R.J.; van Kuppeveld, F.J.M. Essential role of enterovirus 2A protease in counteracting stress granule formation and the induction of type I Interferon (2019), J. Virol., 93, e00222-19 .
[Qiu 2017] Qiu, Y.; Ye, X.; Zhang, H.M.; Hanson, P.; Zhao, G.; Tong, L.; Xie, R.; Yang, D. Cleavage of osmosensitive transcriptional factor NFAT5 by Coxsackieviral protease 2A promotes viral replication (2017), PLoS Pathog., 13, e1006744 .
[Yang 2018] Yang, X.; Hu, Z.; Fan, S.; Zhang, Q.; Zhong, Y.; Guo, D.; Qin, Y.; Chen, M. Picornavirus 2A protease regulates stress granule formation to facilitate viral translation (2018), PLoS Pathog., 14, e1006901 .
[Dial 2019] Dial, C.N.; Tate, P.M.; Kicmal, T.M.; Mounce, B.C. Coxsackievirus B3 responds to polyamine depletion via enhancement of 2A and 3C protease activity (2019), Viruses, 11, 403 .